Regulation of PARP1 activity by XRCC1 (Human)
GO-CAM causal activity model. Organism: Homo sapiens.

Steps, upstream to downstream:
1. ADP-D-ribose modification-dependent protein binding, enabled by XRCC1 [PMID 34102106]
   input: PARP1 [PMID 34102106]
   occurs in: nucleus [GO_REF:0000033]
   part of: base-excision repair (part of regulation of base-excision repair) [PMID 34102106]
   directly negatively regulates (-) step 2 (PARP1 NAD+-protein mono-ADP-ribosyltransferase activity) [PMID 34102106]
2. NAD+-protein mono-ADP-ribosyltransferase activity, enabled by PARP1 [PMID 34102106]
   occurs in: nucleus [PMID 34102106]
   part of: regulation of base-excision repair [PMID 34102106]

Gene products: PARP1, XRCC1